thiamine diphosphate salvage II

Organisms with evidence: Saccharomyces cerevisiae, Bacillus subtilis subsp. subtilis str. 168, Escherichia coli str. K-12 substr. MG1655, Arabidopsis thaliana
Source: MetaCyc
The source copy stores no step order; order and directions below are inferred from shared metabolites.

Steps:
1. ATP + 4-amino-2-methyl-5-pyrimidinemethanol => H+ + ADP + 4-amino-2-methyl-5-(phosphooxymethyl)pyrimidine (EC 2.7.1.49; OHMETPYRKIN-RXN)
   enzyme: HMP kinase [Saccharomyces cerevisiae], encoded by THI20 (YOL055C)
   enzyme: hydroxymethylpyrimidine kinase [Bacillus subtilis], encoded by thiD (BSU11710)
   enzyme: hydroxymethylpyrimidine kinase [Escherichia coli], encoded by pdxK (b2418); inhibited by 4-amino-2-methyl-5-pyrimidinemethanol (competitive), pyridoxine (competitive); located in cytosol
   enzyme: hydroxymethylpyrimidine (HMP) kinase [Saccharomyces cerevisiae], encoded by THI21 (YPL258C)
   enzyme: hydroxymethylpyrimidine kinase [Escherichia coli], encoded by thiD (b2103); inhibited by pyridoxine (competitive); located in cytosol
   enzyme: 4-amino-2-methyl-5-hydroxymethylpyrimidine kinase [Arabidopsis thaliana], encoded by TH1 (At1g22940)
2. 4-amino-2-methyl-5-(phosphooxymethyl)pyrimidine + ATP => 4-amino-2-methyl-5-(diphosphooxymethyl)pyrimidine + ADP (EC 2.7.4.7; PYRIMSYN3-RXN)
   enzyme: HMP-P kinase [Saccharomyces cerevisiae], encoded by THI20 (YOL055C)
   enzyme: phosphomethylpyrimidine kinase [Escherichia coli], encoded by thiD (b2103); located in cytosol
   enzyme: hydroxymethylpyrimidine phosphate (HMP-P) kinase [Saccharomyces cerevisiae], encoded by THI21 (YPL258C)
   enzyme: 4-amino-2-methyl-5-hydroxymethylpyrimidine phosphate kinase [Arabidopsis thaliana], encoded by TH1 (At1g22940)
   enzyme: 4-amino-2-methyl-5-phosphomethylpyrimidine kinase [Bacillus subtilis], encoded by thiD (BSU11710)
3. ATP + 5-(2-hydroxyethyl)-4-methylthiazole => H+ + ADP + 4-methyl-5-(2-phosphooxyethyl)thiazole (EC 2.7.1.50; THIAZOLSYN3-RXN)
   enzyme: hydroxyethylthiazole kinase [Saccharomyces cerevisiae], encoded by THI6 (YPL214C); inhibited by 2-amino-4-methyl-5-hydroxyethylthiazole (competitive), p-chloromercuribenzoate
   enzyme: hydroxyethylthiazole kinase [Bacillus subtilis], encoded by thiM (BSU38300); cofactors: Mg2+
   enzyme: hydroxyethylthiazole kinase [Escherichia coli], encoded by thiM (b2104); cofactors: Mg2+, Co2+; located in cytosol
4. 4-methyl-5-(2-phosphooxyethyl)thiazole + 4-amino-2-methyl-5-(diphosphooxymethyl)pyrimidine + H+ => thiamine phosphate + diphosphate (EC 2.5.1.3; THI-P-SYN-RXN)
   enzyme: thiamine phosphate synthase [Escherichia coli], encoded by thiE (b3993); cofactors: Mg2+; inhibited by ATP, Nω-phosphocreatine, ADP, diphosphate, phosphoenolpyruvate, acetyl phosphate, CTP, UTP, GTP; located in cytosol
   enzyme: thiamine monophosphate pyrophosphorylase [Arabidopsis thaliana], encoded by TH1 (At1g22940)
   enzyme: TMP diphosphorylase [Saccharomyces cerevisiae], encoded by THI6 (YPL214C); inhibited by p-chloromercuribenzoate
   enzyme: thiamine-phosphate diphosphorylase [Bacillus subtilis], encoded by thiE (BSU38290)
   follows step 2
5. thiamine phosphate + ATP => thiamine diphosphate + ADP (EC 2.7.4.16; THI-P-KIN-RXN)
   enzyme: thiamine-monophosphate kinase [Bacillus subtilis], encoded by thiL (BSU05900)
   enzyme: thiamine monophosphate kinase [Escherichia coli], encoded by thiL (b0417); cofactors: Mg2+; activated by Rb+ (allosteric), ammonium, K+; inhibited by ADP, AMP (noncompetitive), pyrithiamine phosphate (competitive), diphosphate, EDTA, N-ethylmaleimide, p-chloromercuribenzoate; located in cytosol

Genes (9): THI20, thiD, pdxK, THI21, TH1, THI6, thiM, thiE, thiL

Identifier: PWY-6897
Synonyms: thiamin salvage II
Pathway class: Thiamine Diphosphate Salvage
Sub-pathways: hydroxymethylpyrimidine salvage
Expected taxonomic range: Bacteria
Key reactions: hydroxyethylthiazole kinase
